xestospongin C
organism not stated, Comparative Toxicogenomics Database, MeSH C511704

Xestospongin C results in increased susceptibility to protein:
- TNF (PMID 23395717)

Effects on cell and tissue processes:
- xestospongin C results in decreased calcium-mediated signaling (PMID 15345483)
